Text mining of the figure suggests these Homo sapiens genes: ATF6, DAPK1, ATF4, TRAF2, XBP1, ERO1A, MTOR, BAX

Caption: A schematic representation of the common upstream signaling pathways of autophagy and apoptosis under ERS. Under the condition of ERS, PERK is triggered, leading to its phosphorylation and subsequent inactivation of eIF2α. Consequently, this triggers the specific initiation of ATF4, which promotes autophagy and apoptosis. ATF4 not only stimulates autophagy by inducing various ATG genes but also facilitates apoptosis by degrading XIAP and collaborating with CHOP during prolonged ERS. CHOP initiates the apoptotic response by regulating pro-apoptotic proteins such as BIM and DR5, as well as anti-apoptotic proteins like Bcl-2, and by facilitating Ca2+ release through ERO1. IRE1α forms a complex with TRAF2 and ASK1, thereby inducing downstream activation of JNK signaling pathway and facilitating the processes of autophagy and apoptosis. ATF6 indirectly modulates autophagy or apoptosis through XBP-1 and CHOP. Disruption of Ca2+ homeostasis by ERS is additionally implicated in the initiation of autophagy and apoptosis. This figure is created with BioRender.com. Abbreviations used: ATF4, activating transcription factor 4; CHOP, C/EBP homologous protein; ERO1, endoplasmic reticulum oxidase 1; ERS, endoplasmic reticulum stress; IRE1, inositol-requiring enzyme 1; JNK, c-Jun N-terminal kinase; PERK, protein kinase-like ER kinase; XIAP, X-linked inhibitor of apoptosis protein
Paper: Endoplasmic reticulum stress-mediated apoptosis and autophagy in osteoarthritis: From molecular mechanisms to therapeutic applications. Yifan Lu, et al. Cell Stress Chaperones. 2024 Dec;29(6). PMC11667160, F6
Pathway figure: The common upstream signaling pathways of autophagy and apoptosis under ERS
